Organism: Homo sapiens

Regulation collected from pathway and interaction resources:
AR (Androgen receptor) regulates transcription of [this gene product] [HTRIdb; PMID 20610535]

Intercellular roles and location: ecm, intracellular, secreted, transmembrane

Target: ENDOD1
Identifier: O94919
Protein name: Endonuclease domain-containing 1 protein